Pathway figure: Most significant canonical pathway from this study
Paper: Deep Sequence Analysis of Non-Small Cell Lung Cancer: Integrated Analysis of Gene Expression, Alternative Splicing, and Single Nucleotide Variations in Lung Adenocarcinomas with and without Oncogenic KRAS Mutations. Krishna R. Kalari, et al. Front Oncol. 2012;2:12. PMC3356053, Figure 10
Possible Homo sapiens genes, matched automatically to the figure's text: CRK, GRB2, MYC, MAX, OCEL1, TNN

Caption: Most significant canonical pathway from this study. Molecular mechanisms of cancer is the most significant known pathway obtained from multi-feature analysis of lung adenocarcinoma network. In the diagram green symbols represent linker genes and red or pink colors represent list of genes from lung adenocarcinoma network.
